MNXR171918: reaction in the MetaNetX namespace

Reaction: a fatty acylamide (MNXM1089544) + H2O (WATER) = a fatty acid (MNXM1371144) + NH4(+) (MNXM729302)
Not balanced or not checked.

The same reaction in each source database:
- Rhea 63032: a fatty acylamide + H2O = a fatty acid + NH4(+)
